Inorganic Ion Transport and Metabolism in an organism that the file does not name
Subsystem of OptFlux repository model iCA1273, a genome-scale metabolic model of an organism that the file does not name. It holds 104 reactions and 69 genes.

reaction | equation | compartment | EC | gene rule | PMID
silver transport out via proton antiport | silver [cytosol] + H+ [extra_organism] => silver [extra_organism] + H+ [cytosol] | several | - | ECW_m0624 and ECW_m0625 and ECW_m0626 and ECW_m0627 | -
aerobactin reductase | 2 Aerobactin + Flavin adenine dinucleotide reduced => 2 aerobactin minus Fe3 + Flavin adenine dinucleotide oxidized + 2 Fe2+ + 2 H+ | cytosol | - | - | -
aerobactin secretion to periplasm | aerobactin minus Fe3 [cytosol] + H+ [periplasm] => aerobactin minus Fe3 [periplasm] + H+ [cytosol] | several | - | - | -
iron Fe2 transport out via proton antiport periplasm | Fe2+ [cytosol] + H+ [periplasm] => Fe2+ [periplasm] + H+ [cytosol] | several | - | ECW_m4266 | -
iron II transport via ABC system periplasm | ATP [cytosol] + Fe2+ [periplasm] + H2O [cytosol] => ADP [cytosol] + Fe2+ [cytosol] + H+ [cytosol] + Phosphate [cytosol] | several | - | ECW_m3666 | -
iron II transport in via proton symport periplasm | Fe2+ [periplasm] + H+ [periplasm] => Fe2+ [cytosol] + H+ [cytosol] | several | - | ECW_m2624 | -
iron 2 transport in via permease no H | Fe2+ [periplasm] => Fe2+ [cytosol] | several | - | ECW_m3305 | -
ferroxidase | 4 Fe2+ + 4 H+ + O2 => 4 Fe3+ + 2 H2O | periplasm | 1.16.3.1 | ECW_m0120 | -
iron III transport via ABC system periplasm to cytoplasm | ATP [cytosol] + Fe3+ [periplasm] + H2O [cytosol] => ADP [cytosol] + Fe3+ [cytosol] + H+ [cytosol] + Phosphate [cytosol] | several | 3.6.3.30 | - | -
aerobactin reductase | 2 Aerobactin + Reduced FMN => 2 aerobactin minus Fe3 + 2 Fe2+ + FMN + 2 H+ | cytosol | - | - | -
aerobactin reductase | 2 Aerobactin + Reduced riboflavin => 2 aerobactin minus Fe3 + 2 Fe2+ + 2 H+ + Riboflavin | cytosol | - | - | -
aerobactin Fe loading reaction spontaneous | aerobactin minus Fe3 + Fe3+ => Aerobactin | extra_organism | - | none (spontaneous) | -
arsenate reductase | arsenate + 2 Reduced glutathione => arsenite + Oxidized glutathione + H2O | cytosol | 1.20.4.1 | ECW_m3763 and ECW_m1171 | -
calcium Ca2 transport out via proton antiport periplasm | Calcium [cytosol] + H+ [periplasm] => Calcium [periplasm] + H+ [cytosol] | several | - | ECW_m1308 | -
calcium sodium antiporter 11 | Calcium [cytosol] + Sodium [periplasm] <=> Calcium [periplasm] + Sodium [cytosol] | several | - | ECW_m3468 | -
chloride transport out via proton antiport 21 periplasm | 2 Chloride [periplasm] + H+ [cytosol] => 2 Chloride [cytosol] + H+ [periplasm] | several | - | ECW_m0152 or ECW_m1757 | -
coprogen Fe III reductase | 2 coprogen + Flavin adenine dinucleotide reduced => 2 coprogen unloaded no Fe III + Flavin adenine dinucleotide oxidized + 2 Fe2+ + 2 H+ | cytosol | - | - | -
coprogen unloaded secretion | coprogen unloaded no Fe III [cytosol] + H+ [periplasm] => coprogen unloaded no Fe III [periplasm] + H+ [cytosol] | several | - | - | -
coprogen unloaded secretion extracellular | coprogen unloaded no Fe III [periplasm] + H+ [periplasm] => coprogen unloaded no Fe III [extra_organism] + H+ [cytosol] | several | - | - | -
coprogen Fe loading reaction spontaneaous | coprogen unloaded no Fe III + Fe3+ => coprogen | extra_organism | - | none (spontaneous) | -
coprogen Fe III reductase | 2 coprogen + Reduced FMN => 2 coprogen unloaded no Fe III + 2 Fe2+ + FMN + 2 H+ | cytosol | - | - | -
coprogen Fe III reductase | 2 coprogen + Reduced riboflavin => 2 coprogen unloaded no Fe III + 2 Fe2+ + 2 H+ + Riboflavin | cytosol | - | - | -
Copper Cu 1 ABC transporter periplasm | ATP [cytosol] + Cu+ [cytosol] + H2O [cytosol] => ADP [cytosol] + Cu+ [periplasm] + H+ [cytosol] + Phosphate [cytosol] | several | 3.6.3.54 | ECW_m0557 | -
Cuprous Oxidase Cu1 | 4 Cu+ + 4 H+ + O2 => 4 Cu2+ + 2 H2O | periplasm | 1.16.3 | ECW_m0120 | -
copper transport in via permease no H | Cu2+ [periplasm] => Cu2+ [cytosol] | several | - | ECW_m3305 | -
Copper Cu2 ABC transporter periplasm | ATP [cytosol] + Cu2+ [cytosol] + H2O [cytosol] => ADP [cytosol] + Cu2+ [periplasm] + H+ [cytosol] + Phosphate [cytosol] | several | 3.6.3, 3.6.3.4 | ECW_m3730 | -
Cyanide sulfurtransferase periplasmic | Hydrogen cyanide CHN + Thiosulfate => H+ + Sulfite + Thiocyanate CNS | periplasm | 2.8.1.1 | ECW_m1404 | -
FMNH2 dependent monooxygenase | Reduced FMN + Isethionic acid + O2 => FMN + Glycolaldehyde + H2O + H+ + Sulfite | cytosol | 1.14.14.5 | ECW_m1045 | -
FMNH2 dependent monooxygenase methanesulfonate | Reduced FMN + methanesulfonate + O2 => Formaldehyde + FMN + H2O + H+ + Sulfite | cytosol | 1.14.14.34, 1.14.14.5, 1.14.14. | ECW_m1045 | -
FMNH2 dependent monooxygenase ethanesulfonate | ethanesulfonate + Reduced FMN + O2 => Acetaldehyde + FMN + H2O + H+ + Sulfite | cytosol | - | ECW_m1045 | -
FMNH2 dependent monooxygenase butanesulfonate | butanesulfonate + Reduced FMN + O2 => Butanal + FMN + H2O + H+ + Sulfite | cytosol | 1.14.14.5 | ECW_m1045 | -
FMNH2 dependent monooxygenase sulfoacetate | Reduced FMN + O2 + sulfoacetate => FMN + Glyoxylate + H2O + H+ + Sulfite | cytosol | - | ECW_m1045 | -
ferric 2 3 dihydroxybenzoylserine transport via ABC system periplasm | ATP [cytosol] + ferric 2 3 dihydroxybenzoylserine [periplasm] + H2O [cytosol] => ADP [cytosol] + ferric 2 3 dihydroxybenzoylserine [cytosol] + H+ [cytosol] + Phosphate [cytosol] | several | - | ECW_m0647 and ECW_m0643 and ECW_m0645 and ECW_m0644 | -
release of Fe III from ferric 2 3 dihydroxybenzoylserine | ferric 2 3 dihydroxybenzoylserine => 2 3 dihydroxybenzoylserine + Fe3+ | cytosol | - | - | -
ferric dicitrate transport via ABC system periplasm | ATP [cytosol] + Fe III hydroxamate [periplasm] + H2O [cytosol] => ADP [cytosol] + Fe III hydroxamate [cytosol] + H+ [cytosol] + Phosphate [cytosol] | several | - | ECW_m0150 and ECW_m0148 and ECW_m0149 | -
Fe III hydroxamate reductase | Flavin adenine dinucleotide reduced + 2 Fe III hydroxamate => Flavin adenine dinucleotide oxidized + 2 Fe2+ + 2 Fe III hydoxamate unloaded + 2 H+ | cytosol | - | - | -
Fe III hydroxamate unloaded secretion | Fe III hydoxamate unloaded [cytosol] + H+ [periplasm] => Fe III hydoxamate unloaded [periplasm] + H+ [cytosol] | several | - | - | -
Fe III hydroxamate unloaded secretion extracellular | Fe III hydoxamate unloaded [periplasm] + H+ [periplasm] => Fe III hydoxamate unloaded [extra_organism] + H+ [cytosol] | several | - | - | -
Fe III hydroxamate Fe loading reaction spontaneaous | Fe3+ + Fe III hydoxamate unloaded => Fe III hydroxamate | extra_organism | - | none (spontaneous) | -
Fe III hydroxamate reductase | 2 Fe III hydroxamate + Reduced FMN => 2 Fe2+ + 2 Fe III hydoxamate unloaded + FMN + 2 H+ | cytosol | - | - | -
Fe III hydroxamate reductase | 2 Fe III hydroxamate + Reduced riboflavin => 2 Fe2+ + 2 Fe III hydoxamate unloaded + 2 H+ + Riboflavin | cytosol | - | - | -
ferrichrome transport via ABC system periplasm | ATP [cytosol] + Ferrichrome [periplasm] + H2O [cytosol] => ADP [cytosol] + Ferrichrome [cytosol] + H+ [cytosol] + Phosphate [cytosol] | several | 3.6.3.34 | ECW_m0150 and ECW_m0148 and ECW_m0149 | -
Ferrichrome reductase | Flavin adenine dinucleotide reduced + 2 Ferrichrome => Flavin adenine dinucleotide oxidized + 2 Fe2+ + 2 Ferrichrome minus Fe III + 2 H+ | cytosol | - | - | -
ferrichrome minus Fe secretion to periplasm | Ferrichrome minus Fe III [cytosol] + H+ [periplasm] => Ferrichrome minus Fe III [periplasm] + H+ [cytosol] | several | - | - | -
ferrichrome minus Fe secretion to extracellular | Ferrichrome minus Fe III [periplasm] + H+ [periplasm] => Ferrichrome minus Fe III [extra_organism] + H+ [cytosol] | several | - | - | -
ferrichrome Fe III loading reaction spontaneous | Fe3+ + Ferrichrome minus Fe III => Ferrichrome | extra_organism | - | none (spontaneous) | -
Ferrichrome reductase | 2 Ferrichrome + Reduced FMN => 2 Fe2+ + 2 Ferrichrome minus Fe III + FMN + 2 H+ | cytosol | - | - | -
Ferrichrome reductase | 2 Ferrichrome + Reduced riboflavin => 2 Fe2+ + 2 Ferrichrome minus Fe III + 2 H+ + Riboflavin | cytosol | - | - | -
Fe enterobactin transport via ABC system periplasm | ATP [cytosol] + Fe enterobactin [periplasm] + H2O [cytosol] => ADP [cytosol] + Fe enterobactin [cytosol] + H+ [cytosol] + Phosphate [cytosol] | several | 3.6.3.34 | ECW_m0647 and ECW_m0643 and ECW_m0645 and ECW_m0644 | -
Enterochelin Esterase Fe containing | Fe enterobactin + 3 H2O => 3 2 3 dihydroxybenzoylserine + Fe3+ + 3 H+ | cytosol | - | ECW_m0639 | -
Fe enterobactin reduction Fe III unloading | Flavin adenine dinucleotide reduced + 2 Fe enterobactin => 2 Enterochelin + Flavin adenine dinucleotide oxidized + 2 Fe2+ + 2 H+ | cytosol | - | - | -
Enterochelin Esterase | Enterochelin + 3 H2O => 3 2 3 dihydroxybenzoylserine + 3 H+ | cytosol | 3.1.1 | ECW_m0639 | -
Fe enterobactin reduction Fe III unloading | 2 Fe enterobactin + Reduced FMN => 2 Enterochelin + 2 Fe2+ + FMN + 2 H+ | cytosol | - | - | -
Fe enterobactin reduction Fe III unloading | 2 Fe enterobactin + Reduced riboflavin => 2 Enterochelin + 2 Fe2+ + 2 H+ + Riboflavin | cytosol | - | - | -
enterochelin transport secretion periplasm | Enterochelin [periplasm] + H+ [periplasm] => Enterochelin [extra_organism] + H+ [cytosol] | several | - | - | -
enterobactin Fe III binding spontaneous | Enterochelin + Fe3+ => Fe enterobactin | extra_organism | - | none (spontaneous) | -
ferroxamine transport via ABC system periplasm | ATP [cytosol] + ferroxamine [periplasm] + H2O [cytosol] => ADP [cytosol] + ferroxamine [cytosol] + H+ [cytosol] + Phosphate [cytosol] | several | - | ECW_m0150 and ECW_m0148 and ECW_m0149 | -
ferroxamine reductase | Flavin adenine dinucleotide reduced + 2 ferroxamine => Flavin adenine dinucleotide oxidized + 2 Fe2+ + 2 ferroxamine minus Fe 3 + 2 H+ | cytosol | - | - | -
ferroxamine minus Fe3 secretion to periplasm | ferroxamine minus Fe 3 [cytosol] + H+ [periplasm] => ferroxamine minus Fe 3 [periplasm] + H+ [cytosol] | several | - | - | -
ferroxamine minus Fe3 secretion to extracellular | ferroxamine minus Fe 3 [periplasm] + H+ [periplasm] => ferroxamine minus Fe 3 [extra_organism] + H+ [cytosol] | several | - | - | -
ferroxamine Fe3 loading reaction spontaneous | Fe3+ + ferroxamine minus Fe 3 => ferroxamine | extra_organism | - | none (spontaneous) | -
ferroxamine reductase | 2 ferroxamine + Reduced FMN => 2 Fe2+ + 2 ferroxamine minus Fe 3 + FMN + 2 H+ | cytosol | - | - | -
ferroxamine reductase | 2 ferroxamine + Reduced riboflavin => 2 Fe2+ + 2 ferroxamine minus Fe 3 + 2 H+ + Riboflavin | cytosol | - | - | -
Hydrogen sulfide oxidation | Hydrogen sulfide + 2 O2 => 2 H+ + Sulfate | cytosol | - | - | -
Mercury Hg2 ABC transporter periplasm | ATP [cytosol] + H2O [cytosol] + Hg2+ [cytosol] => ADP [cytosol] + H+ [cytosol] + Hg2+ [periplasm] + Phosphate [cytosol] | several | - | ECW_m3730 | -
mercury Hg2 transport out via proton antiport periplasm | H+ [periplasm] + Hg2+ [cytosol] => H+ [cytosol] + Hg2+ [periplasm] | several | - | ECW_m4266 | -
magnesium Mg2 transport inout via proton antiport periplasm | 2 H+ [cytosol] + magnesium [periplasm] <=> 2 H+ [periplasm] + magnesium [cytosol] | several | - | - | -
magnesium 2 transport in via diffusion | magnesium [periplasm] => magnesium [cytosol] | several | - | ECW_m4117 | -
Magnesium Mg2 ABC transporter ubtake periplasm | ATP [cytosol] + H2O [cytosol] + magnesium [periplasm] => ADP [cytosol] + H+ [cytosol] + magnesium [cytosol] + Phosphate [cytosol] | several | 3.6.3.2 | ECW_m4604 | -
molybdate transport via ABC system periplasm | ATP [cytosol] + H2O [cytosol] + Molybdate [periplasm] => ADP [cytosol] + H+ [cytosol] + Molybdate [cytosol] + Phosphate [cytosol] | several | 3.6.3.29 | (ECW_m2650 and ECW_m2653 and ECW_m2652 and ECW_m2651) or (ECW_m0818 and ECW_m0819 and ECW_m0820) or (ECW_m2650 and ECW_m2652 and ECW_m2651 and ECW_m4269) | -
nitrious oxide transport diffusion | Nitrous oxide [periplasm] <=> Nitrous oxide [cytosol] | several | - | none (spontaneous) | -
sodium proton antiporter HNA is 15 periplasm | 3 H+ [periplasm] + 2 Sodium [cytosol] => 3 H+ [cytosol] + 2 Sodium [periplasm] | several | - | ECW_m1271 | -
sodium proton antiporter HNA is 2 periplasm | 2 H+ [periplasm] + Sodium [cytosol] => 2 H+ [cytosol] + Sodium [periplasm] | several | - | ECW_m0018 | -
sodium transport out via proton antiport cytoplasm to periplasm | H+ [periplasm] + Sodium [cytosol] => H+ [cytosol] + Sodium [periplasm] | several | - | ECW_m0900 or ECW_m1308 | -
ammonia reversible transport periplasm | Ammonium [periplasm] <=> Ammonium [cytosol] | several | - | ECW_m0523 (can also be spontaneous) | -
NO transport diffusion | Nitric oxide NO [periplasm] <=> Nitric oxide NO [cytosol] | several | - | none (spontaneous) | -
o2 transport via diffusion periplasm | O2 [periplasm] <=> O2 [cytosol] | several | - | none (spontaneous) | -
phosphate reversible transport via symport periplasm | H+ [periplasm] + Phosphate [periplasm] <=> H+ [cytosol] + Phosphate [cytosol] | several | - | ECW_m3261 or ECW_m3752 | -
phosphate transport via ABC system uptake periplasm | ATP [cytosol] + H2O [cytosol] + Phosphate [periplasm] => ADP [cytosol] + H+ [cytosol] + 2 Phosphate [cytosol] | several | 3.6.3.27 | ECW_m4025 and ECW_m4024 and ECW_m4026 and ECW_m4027 | -
SO2 transport via diffusion periplasm | sulfur dioxide [periplasm] <=> sulfur dioxide [cytosol] | several | - | none (spontaneous) | -
sulfate transport via ABC system periplasm | ATP [cytosol] + H2O [cytosol] + Sulfate [periplasm] => ADP [cytosol] + H+ [cytosol] + Phosphate [cytosol] + Sulfate [cytosol] | several | 3.6.3.25 | (ECW_m2650 and ECW_m2652 and ECW_m2651 and ECW_m4269) or (ECW_m0818 and ECW_m0819 and ECW_m0820) or (ECW_m2650 and ECW_m2653 and ECW_m2652 and ECW_m2651) | -
thiosulfate transport via ABC system periplasm | ATP [cytosol] + H2O [cytosol] + Thiosulfate [periplasm] => ADP [cytosol] + H+ [cytosol] + Phosphate [cytosol] + Thiosulfate [cytosol] | several | 3.6.3.25 | (ECW_m2650 and ECW_m2653 and ECW_m2652 and ECW_m2651) or (ECW_m2650 and ECW_m2652 and ECW_m2651 and ECW_m4269) | -
tungstate transport via ABC system periplasm | ATP [cytosol] + H2O [cytosol] + tungstate [periplasm] => ADP [cytosol] + H+ [cytosol] + Phosphate [cytosol] + tungstate [cytosol] | several | 3.6.3.55 | ECW_m0818 and ECW_m0819 and ECW_m0820 | -
Cadmium Cd2 ABC transporter periplasm | ATP [cytosol] + Cadmium [cytosol] + H2O [cytosol] => ADP [cytosol] + Cadmium [periplasm] + H+ [cytosol] + Phosphate [cytosol] | several | 3.6.3.3, 3.6.3.46 | ECW_m3730 | -
cadmium 2 transport in via permease no H | Cadmium [periplasm] => Cadmium [cytosol] | several | - | ECW_m3305 | -
cadmium Cd2 transport out via proton antiport periplasm | Cadmium [cytosol] + H+ [periplasm] => Cadmium [periplasm] + H+ [cytosol] | several | - | ECW_m0807 or ECW_m4266 | -
Cobalt Co2 ABC transporter periplasm | ATP [cytosol] + Co2+ [cytosol] + H2O [cytosol] => ADP [cytosol] + Co2+ [periplasm] + H+ [cytosol] + Phosphate [cytosol] | several | - | ECW_m3730 | -
cobalt transport in via permease no H | Co2+ [periplasm] => Co2+ [cytosol] | several | - | ECW_m3305 or ECW_m4117 | -
cobalt Co2 transport out via proton antiport periplasm | Co2+ [cytosol] + H+ [periplasm] => Co2+ [periplasm] + H+ [cytosol] | several | - | ECW_m4266 or ECW_m0807 | -
Potassium ABC transporter periplasm | ATP [cytosol] + H2O [cytosol] + potassium [periplasm] => ADP [cytosol] + H+ [cytosol] + potassium [cytosol] + Phosphate [cytosol] | several | 3.6.3.10, 3.6.3.12 | ECW_m0749 and ECW_m0748 and ECW_m0747 | -
potassium transport out via proton antiport periplasm | H+ [periplasm] + potassium [cytosol] => H+ [cytosol] + potassium [periplasm] | several | - | ECW_m3606 or ECW_m0047 or ECW_m1308 or ECW_m0900 | -
potassium transport in via proton symport periplasm | H+ [periplasm] + potassium [periplasm] => H+ [cytosol] + potassium [cytosol] | several | - | ECW_m1342 or ECW_m4050 or (ECW_m1387 and ECW_m3557 and ECW_m4149) | -
manganese Mn2 transport out via proton antiport periplasm | H+ [periplasm] + Mn2+ [cytosol] => H+ [cytosol] + Mn2+ [periplasm] | several | - | ECW_m4266 or ECW_m0807 | -
manganese transport in via permease no H | Mn2+ [periplasm] => Mn2+ [cytosol] | several | - | ECW_m3305 | -
Nickle Ni2 ABC transporter periplasm | ATP [cytosol] + H2O [cytosol] + nickel [cytosol] => ADP [cytosol] + H+ [cytosol] + nickel [periplasm] + Phosphate [cytosol] | several | 3.6.3.24 | ECW_m3730 | -
nickel 2 transport in via permease no H | nickel [periplasm] => nickel [cytosol] | several | - | ECW_m4117 | -
nickle Ni2 transport out via proton antiport periplasm | H+ [periplasm] + nickel [cytosol] => H+ [cytosol] + nickel [periplasm] | several | - | ECW_m4266 or ECW_m0807 | -
nickel transport via ABC system uptake periplasm | ATP [cytosol] + H2O [cytosol] + nickel [periplasm] => ADP [cytosol] + H+ [cytosol] + nickel [cytosol] + Phosphate [cytosol] | several | 3.6.3.24 | ECW_m4604 or (ECW_m3738 and ECW_m3739 and ECW_m3740 and ECW_m3741 and ECW_m3742) | -
nitrite transport in via proton symport reversible periplasm | H+ [periplasm] + Nitrite [periplasm] <=> H+ [cytosol] + Nitrite [cytosol] | several | - | ECW_m1316 or ECW_m3623 | -
nitrate transport in via nitrite antiport periplasm | Nitrite [cytosol] + Nitrate [periplasm] => Nitrite [periplasm] + Nitrate [cytosol] | several | - | ECW_m1316 or ECW_m1597 | -
Zinc Zn2 ABC transporter periplasm | ATP [cytosol] + H2O [cytosol] + Zinc [cytosol] => ADP [cytosol] + H+ [cytosol] + Phosphate [cytosol] + Zinc [periplasm] | several | 3.6.3.5 | ECW_m3730 | -
zinc transport in via permease no H | Zinc [periplasm] => Zinc [cytosol] | several | - | ECW_m3305 | -
zinc Zn2 transport out via proton antiport periplasm | H+ [periplasm] + Zinc [cytosol] => H+ [cytosol] + Zinc [periplasm] | several | - | ECW_m0807 or ECW_m4266 | -
zinc Zn2 transport via ABC system periplasm | ATP [cytosol] + H2O [cytosol] + Zinc [periplasm] => ADP [cytosol] + H+ [cytosol] + Phosphate [cytosol] + Zinc [cytosol] | several | 3.6.3.5 | ECW_m2032 and ECW_m2034 and ECW_m2033 | -

Genes: ECW_m0624, ECW_m0625, ECW_m0626, ECW_m0627, ECW_m3763, ECW_m1171, ECW_m1308, ECW_m3468, ECW_m3730, ECW_m0807, ECW_m4266, ECW_m3305, ECW_m0152, ECW_m1757, ECW_m4117, ECW_m0120, ECW_m0557, ECW_m1404, ECW_m0639, ECW_m1045, ECW_m3666, ECW_m2624, ECW_m0647, ECW_m0643, ECW_m0645, ECW_m0644, ECW_m0150, ECW_m0148, ECW_m0149, ECW_m0749, ECW_m0748, ECW_m0747, ECW_m1342, ECW_m4050, ECW_m1387, ECW_m3557, ECW_m4149, ECW_m3606, ECW_m0047, ECW_m0900, ECW_m4604, ECW_m2650, ECW_m2653, ECW_m2652, ECW_m2651, ECW_m0818, ECW_m0819, ECW_m0820, ECW_m4269, ECW_m1271, ECW_m0018, ECW_m0523, ECW_m3738, ECW_m3739, ECW_m3740, ECW_m3741, ECW_m3742, ECW_m1316, ECW_m3623, ECW_m1597, ECW_m3261, ECW_m3752, ECW_m4025, ECW_m4024, ECW_m4026, ECW_m4027, ECW_m2032, ECW_m2034, ECW_m2033